compound 14 [PMID: 34333981]
Type: synthetic organic

Targets:
microtubule affinity regulating kinase 3 [MARK3] (inhibitor, inhibition; pIC50 5.4; human; PMID 34333981)
microtubule affinity regulating kinase 4 [MARK4] (inhibitor, inhibition; pIC50 6.1; human; PMID 34333981)